Selenocysteinyl-tRNA(Sec) biosynthesis in Enterococcus faecalis (strain ATCC 700802 / V583)

Class: Aminoacyl-tRNA biosynthesis

Sub-pathway: L-seryl-tRNA(Sec) from L-serine and tRNA(Sec)
Step 1 of 1: Serine--tRNA ligase 1, gene serS1 (EF_0100), UniProt Q839Q8, EC 6.1.1.11
  tRNA(Ser) + L-serine + ATP = L-seryl-tRNA(Ser) + AMP + diphosphate + H(+) [RHEA:12292]
  tRNA(Sec) + L-serine + ATP = L-seryl-tRNA(Sec) + AMP + diphosphate + H(+) [RHEA:42580]
  Location: Cytoplasm
  Evidence for the pathway: by sequence model
Step 1 of 1: Serine--tRNA ligase 2, gene serS2 (EF_3292), UniProt Q82YY9, EC 6.1.1.11
  tRNA(Ser) + L-serine + ATP = L-seryl-tRNA(Ser) + AMP + diphosphate + H(+) [RHEA:12292]
  tRNA(Sec) + L-serine + ATP = L-seryl-tRNA(Sec) + AMP + diphosphate + H(+) [RHEA:42580]
  Location: Cytoplasm
  Evidence for the pathway: by sequence model
